# 2-heptyl-4(1H)-quinolone synthase subunit PqsB
KEGG ortholog K18001
Symbol: pqsB
EC: 2.3.1.230

[Reactions catalysed]
3-Oxodecanoate + Anthraniloyl-CoA <=> CoA + 2-Heptyl-4(1H)-quinolone + CO2 + H2O (R10589)
Octanoyl-CoA + L-Cysteinyl-protein <=> S-Octanoyl-L-cysteinyl-protein + CoA (R10590)
S-Octanoyl-L-cysteinyl-protein + (2-Aminobenzoyl)acetate <=> 1-(2-Aminophenyl)decane-1,3-dione + CO2 + L-Cysteinyl-protein (R11589)
1-(2-Aminophenyl)decane-1,3-dione <=> 2-Heptyl-4(1H)-quinolone + H2O (R11590)

[Pathways]
Phenazine biosynthesis (map00405)
Metabolic pathways (map01100)
Biosynthesis of secondary metabolites (map01110)
Quorum sensing (map02024)
Biofilm formation - Pseudomonas aeruginosa (map02025)

[Modules]
PQS (Pseudomonas quinolone signal) biosynthesis, anthranilate (+ octanoyl-CoA) => HHQ => PQS (M01065)

[Functional classification]
Enzymes > 2. Transferases > 2.3  Acyltransferases > 2.3.1  Transferring groups other than aminoacyl groups > 2.3.1.230  2-heptyl-4(1H)-quinolone synthase

[Genes in model organisms]
Pseudomonas aeruginosa PAO1: pqsB

[Cross-references]
COG: COG0332

[References]
Bera AK et al. Structure of PqsD, a Pseudomonas quinolone signal biosynthetic enzyme, in complex with anthranilate. Biochemistry 48:8644-55 (2009) doi:10.1021/bi9009055
